EC 1.14.99.50: gamma-glutamyl hercynylcysteine S-oxide synthase (BRENDA)
Reaction: hercynine + gamma-L-glutamyl-L-cysteine + O2 = gamma-L-glutamyl-S-(hercyn-2-yl)-L-cysteine S-oxide + H2O
Class: Oxidoreductases > Acting on paired donors, with incorporation or reduction of molecular oxygen > Miscellaneous
Synonyms: EgtB, EgtBthermo, sulfoxide synthase
MetaCyc pathways: ergothioneine biosynthesis I (bacteria)

Protein:
- Mycolicibacterium smegmatis, no activity in Neurospora crassa, Mycobacterium avium [Pluskal 2014a, Pluskal 2014b, Peck 2017]
- Cabther_A1318 (G2LET6); Chloracidobacterium thermophilum [Naowarojna 2019]
- egtB (A0R5N0); Mycolicibacterium smegmatis, Mycolicibacterium smegmatis ATCC 700084 [Seebeck 2010, Hu 2014b]
- egtB (A0R5N0) (gene egtB); Mycolicibacterium smegmatis, Mycolicibacterium smegmatis ATCC 700084 [Hu 2014a]
- egtB (G7CFI3); Mycolicibacterium thermoresistibile, Mycolicibacterium thermoresistibile ATCC 19527 [Goncharenko 2015, Faponle 2017, Goncharenko 2016, Liao 2017, Wei 2017]

Reaction and mechanism:
- hercynine + gamma-L-glutamyl-L-cysteine + O2 = gamma-L-glutamyl-S-(hercyn-2-yl)-L-cysteine S-oxide + H2O (EgtB contains a conserved tyrosine residue that reacts via proton-coupled electron transfer with the iron(III)-superoxo species and creates an iron(III)-hydroperoxo intermediate, thereby preventing the possible thiolate dioxygenation side reaction. The nucleophilic C-S bond-formation step happens subsequently concomitant to relay of the proton of the iron(II)-hydroperoxo back to Tyr377. This is the rate-determining step in the reaction cycle and is followed by hydrogen-atom transfer from the CE1-H group of trimethyl histidine substrate to iron(II)-superoxo. In the final step, a quick and almost barrierless sulfoxidation leads to the sulfoxide product complexes. Quantum mechanics/molecular mechanics study of the mechanism of sulfoxide synthase enzymes as compared to cysteine dioxygenase enzymes and present pathways for both reaction channels in EgtB, reaction mechanism, overview. The active site contains the unusual Tyr157-Cys93 cross-link with a covalent bond between the two amino acid residues. It is believed this cross-link has a steric effect on the overall reaction mechanism. The fast CDO-type side reaction is prevented through a proton-coupled electron transfer from Tyr377 to iron(III)-superoxo, which enables the slower C-S bond formation to take place and blocks the sulfur dioxygenation side reaction); Mycolicibacterium thermoresistibile [Faponle 2017]
- hercynine + gamma-L-glutamyl-L-cysteine + O2 = gamma-L-glutamyl-S-(hercyn-2-yl)-L-cysteine S-oxide + H2O (catalytic mechanism in which C-S bond formation is initiated by an iron(III)-complexed thiyl radical attacking the imidazole ring of N-alpha-trimethyl histidine, proposed mechanism for EgtB-catalyzed C-S bond formation and sulfoxidation, overview); Mycolicibacterium thermoresistibile [Goncharenko 2015]
- hercynine + gamma-L-glutamyl-L-cysteine + O2 = gamma-L-glutamyl-S-(hercyn-2-yl)-L-cysteine S-oxide + H2O (two different mechanisms are analyzed, depending on whether the sulfoxidation or the S-C bond formation takes place first. The calculations suggest that the S-O bond formation occurs first between the thiolate and the ferric superoxide, followed by homolytic O-O bond cleavage. Subsequently, proton transfer from a second-shell residue Tyr377 to the newly generated iron-oxo moiety takes place, which is followed by proton transfer from the N-alpha-trimethyl histidine imidazole to Tyr377, facilitated by two crystallographically observed water molecules. Next, the S-C bond is formed between gamma-glutamyl cysteine and N-alpha-trimethyl histidine, followed by proton transfer from the imidazole CH moiety to Tyr377, which is calculated to be the rate-limiting step for the whole reaction, with a barrier of 17.9 kcal/mol in the quintet state. Optimized structures for the second, third, and fourth steps. Detailed overview); Mycolicibacterium thermoresistibile [Wei 2017]

Natural substrates and products:
- hercynine + gamma-L-glutamyl-L-cysteine + O2 -> gamma-L-glutamyl-S-(hercyn-2-yl)-L-cysteine S-oxide + H2O; Mycolicibacterium smegmatis, Mycolicibacterium smegmatis ATCC 700084, Mycolicibacterium thermoresistibile, Mycolicibacterium thermoresistibile ATCC 19527, Mycobacterium avium [Hu 2014a, Faponle 2017, Hu 2014b, Goncharenko 2016, Liao 2017, Wei 2017, Peck 2017]
- hercynine + gamma-L-glutamyl-L-cysteine + O2 -> gamma-L-glutamyl-S-(hercyn-2-yl)-L-cysteine S-oxide + H2O (i.e. N-alpha-trimethyl histidine); Mycolicibacterium thermoresistibile [Goncharenko 2015]
- hercynine + gamma-L-glutamyl-L-cysteine + O2 -> gamma-L-glutamyl-S-(hercyn-2-yl)-L-cysteine S-oxide + H2O (the enzyme is extremely specific in terms of substrate specificity); Mycolicibacterium smegmatis, Mycolicibacterium smegmatis ATCC 700084 [Hu 2014a]
- hercynine + gamma-L-glutamyl-L-cysteine + O2 -> gamma-L-glutamyl-S-(hercyn-2-yl)-L-cysteine S-oxide + H2O (the enzyme is part of the biosynthesis pathway of ergothioneine); Mycolicibacterium smegmatis [Seebeck 2010, Pluskal 2014a, Pluskal 2014b]

Substrates and products:
- enzyme EgtB is extremely specific in terms of substrate specificity. Enzyme activity determination using : a 1H NMR assay of chemical shift of the imidazole hydrogen atoms; Mycolicibacterium smegmatis, Mycolicibacterium smegmatis ATCC 700084 [Hu 2014b]
- enzyme additionally accepts L-cysteine, i.e. reaction of EC 1.21.3.10; Chloracidobacterium thermophilum [Naowarojna 2019]
- no activity with L-cysteine and L-histdine; Mycobacterium avium [Peck 2017]
- product formation is monitored by cation exchange HPLC using 20 mM phosphoric acid at pH 2 as a mobile phase, and EgtB substrates and products are quantified by 1H NMR, overview; Mycolicibacterium thermoresistibile [Goncharenko 2016]
- hercynine + gamma-L-glutamyl-L-cysteine + O2 -> gamma-L-glutamyl-S-(hercyn-2-yl)-L-cysteine S-oxide + H2O; Chloracidobacterium thermophilum [Naowarojna 2019]
- hercynine + gamma-L-glutamyl-L-cysteine + O2 -> gamma-L-glutamyl-S-(hercyn-2-yl)-L-cysteine S-oxide + H2O (hercynine i.e. Nalpha,Nalpha,Nalpha-trimethyl-L-histidine. The enzyme is specific for both hercynine and gamma-L-glutamyl-L-cysteine. No activity with cysteine, N-acetylcysteine, or glutathione); Mycolicibacterium smegmatis [Seebeck 2010]
- hercynine + gamma-L-glutamyl-L-cysteine + O2 -> gamma-L-glutamyl-S-(hercyn-2-yl)-L-cysteine S-oxide + H2O (i.e. N-alpha-trimethyl histidine. Substrate binding mode, detailed overview); Mycolicibacterium thermoresistibile [Goncharenko 2015]
- hercynine + gamma-L-glutamyl-L-cysteine + O2 -> gamma-L-glutamyl-S-(hercyn-2-yl)-L-cysteine S-oxide + H2O (sulfoxide incorporation at C2 by EgtB); Mycobacterium avium [Peck 2017]
- hercynine + N-glutaryl cysteine + O2 -> N-glutaryl-(hercyn-2-yl)-L-cysteine S-oxide + H2O (N-glutaryl cysteine is a 100fold less efficient sulfur donor for wild type EgtBthermo but a 10fold better substrate for mutant EgtBD416N than gamma-L-glutamyl-L-cysteine); Mycolicibacterium thermoresistibile [Goncharenko 2015]

Metals and ions:
- Fe2+ (a mononuclear non-heme iron enzyme); Mycolicibacterium smegmatis [Hu 2014a]
- Fe2+ (a non-heme iron enzyme, the two substrates and three histidine residues serve as ligands in an octahedral iron binding site, Glu140 rather than His51 is the metal ligand); Mycolicibacterium thermoresistibile [Goncharenko 2015]
- Fe2+ (an iron-dependent sulfoxide synthase); Mycolicibacterium thermoresistibile [Liao 2017]
- Fe2+ (non-heme iron, requied for catalysis); Mycolicibacterium thermoresistibile [Faponle 2017, Wei 2017]
- Fe2+ (non-heme iron, required for catalysis); Mycolicibacterium smegmatis [Hu 2014b]
- Fe2+ (non-heme iron, required for catalysis, the active site iron is coordinated by a 3-His facial triad rather than a 2-His-1-Glu ligand set); Mycobacterium avium [Peck 2017]
- Fe2+ (requires Fe2+ for activity); Mycolicibacterium smegmatis [Seebeck 2010]
- Fe2+ (the enzyme is a non-heme iron-dependent sulfoxide synthase); Mycolicibacterium thermoresistibile [Goncharenko 2016]
- Iron (protein conatains 0.92 iron per monomer. A mononuclear nonheme iron is coordinated by His62, His153, His157 and three water molecules in an octahedral arrangement); Chloracidobacterium thermophilum [Naowarojna 2019]
- Mn2+ (binding structure, overview); Mycolicibacterium thermoresistibile [Goncharenko 2015]

Activators (+):
- ascorbic acid (required for enzyme stability); Mycolicibacterium thermoresistibile [Goncharenko 2015]

Inhibitors (-):
- EDTA; Mycolicibacterium smegmatis [Seebeck 2010]

KM:
- Michaelis-Menten kinetics; Mycolicibacterium thermoresistibile [Goncharenko 2015, Goncharenko 2016]
- 0.012 mM for hercynine (pH 8.0, 26°C, recombinant enzyme mutant Y377F); Mycolicibacterium thermoresistibile [Goncharenko 2016]
- 0.013 mM for hercynine (mutant A420Y, pH not specified in the publication, temperature not specified in the publication); Chloracidobacterium thermophilum [Naowarojna 2019]
- 0.015 mM for hercynine (mutant D52L/A420Y, pH not specified in the publication, temperature not specified in the publication); Chloracidobacterium thermophilum [Naowarojna 2019]
- 0.02 mM for hercynine (mutant D52L, pH not specified in the publication, temperature not specified in the publication); Chloracidobacterium thermophilum [Naowarojna 2019]
- 0.022 mM for hercynine (pH 6.0, 26°C, recombinant enzyme mutant Y377F); Mycolicibacterium thermoresistibile [Goncharenko 2016]
- 0.041 mM for hercynine (pH not specified in the publication, temperature not specified in the publication); Chloracidobacterium thermophilum [Naowarojna 2019]
- 3.1 mM for gamma-L-glutamyl-L-cysteine (mutant A420Y, pH not specified in the publication, temperature not specified in the publication); Chloracidobacterium thermophilum [Naowarojna 2019]
- 3.9 mM for gamma-L-glutamyl-L-cysteine (mutant D52L, pH not specified in the publication, temperature not specified in the publication); Chloracidobacterium thermophilum [Naowarojna 2019]
- 4.2 mM for gamma-L-glutamyl-L-cysteine (mutant D52L/A420Y, pH not specified in the publication, temperature not specified in the publication); Chloracidobacterium thermophilum [Naowarojna 2019]
- 5.9 mM for gamma-L-glutamyl-L-cysteine (wild-type, pH not specified in the publication, temperature not specified in the publication); Chloracidobacterium thermophilum [Naowarojna 2019]

kcat:
- 0.22 s-1 for hercynine (mutant D52L, pH not specified in the publication, temperature not specified in the publication); Chloracidobacterium thermophilum [Naowarojna 2019]
- 0.29 s-1 for hercynine (mutant A420Y, pH not specified in the publication, temperature not specified in the publication); Chloracidobacterium thermophilum [Naowarojna 2019]
- 0.29 s-1 for hercynine (wild-type, pH not specified in the publication, temperature not specified in the publication); Chloracidobacterium thermophilum [Naowarojna 2019]
- 0.31 s-1 for hercynine (mutant D52L/A420Y, pH not specified in the publication, temperature not specified in the publication); Chloracidobacterium thermophilum [Naowarojna 2019]
- 0.85 s-1 for hercynine (pH 8.0, 26°C, recombinant enzyme mutant Y377F); Mycolicibacterium thermoresistibile [Goncharenko 2016]
- 1.2 s-1 for hercynine (pH 6.0, 26°C, recombinant enzyme mutant Y377F); Mycolicibacterium thermoresistibile [Goncharenko 2016]

kcat/KM:
- 0.05 mM-1 s-1 for gamma-L-glutamyl-L-cysteine (wild-type, pH not specified in the publication, temperature not specified in the publication); Chloracidobacterium thermophilum [Naowarojna 2019]
- 0.055 mM-1 s-1 for gamma-L-glutamyl-L-cysteine (mutant D52L, pH not specified in the publication, temperature not specified in the publication); Chloracidobacterium thermophilum [Naowarojna 2019]
- 0.073 mM-1 s-1 for gamma-L-glutamyl-L-cysteine (mutant D52L/A420Y, pH not specified in the publication, temperature not specified in the publication); Chloracidobacterium thermophilum [Naowarojna 2019]
- 0.09 mM-1 s-1 for gamma-L-glutamyl-L-cysteine (mutant A420Y, pH not specified in the publication, temperature not specified in the publication); Chloracidobacterium thermophilum [Naowarojna 2019]
- 11 mM-1 s-1 for hercynine (mutant D52L, pH not specified in the publication, temperature not specified in the publication); Chloracidobacterium thermophilum [Naowarojna 2019]
- 20 mM-1 s-1 for hercynine (mutant D52L/A420Y, pH not specified in the publication, temperature not specified in the publication); Chloracidobacterium thermophilum [Naowarojna 2019]
- 21.7 mM-1 s-1 for hercynine (mutant A420Y, pH not specified in the publication, temperature not specified in the publication); Chloracidobacterium thermophilum [Naowarojna 2019]
- 57 mM-1 s-1 for hercynine (pH 6.0, 26°C, recombinant enzyme mutant Y377F); Mycolicibacterium thermoresistibile [Goncharenko 2016]
- 7 mM-1 s-1 for hercynine (pH not specified in the publication, temperature not specified in the publication); Chloracidobacterium thermophilum [Naowarojna 2019]
- 74 mM-1 s-1 for hercynine (pH 8.0, 26°C, recombinant enzyme mutant Y377F); Mycolicibacterium thermoresistibile [Goncharenko 2016]

Function:
- density functional theory modeling of active-site models of EgtB in a polarized continuum model propose a reaction mechanism starting with sulfoxidation (OAT) of gammaGC followed by C-S bond formation and deprotonation (PT) to form products. Optimized QM geometry of the S-O bond formation transition state for the reaction of iron(III)-superoxo with cysteine in EgtB, overview; Mycolicibacterium thermoresistibile [Faponle 2017]
- in a competitive reaction containing 1 mM of each histidine, N-alpha-trimethylhistidine, and cysteine, OvoAErwin produces only S-(L-histidin-5-yl)-L-cysteine S-oxide, whereas OvoAErw-NW and EgtB(ovo) produce exclusively gamma-L-glutamyl-S-(hercyn-2-yl)-L-cysteine S-oxide; Mycolicibacterium thermoresistibile [Liao 2017]
- in the active site, the metal is hexacoordinated and ligated by three histidines (His51, His134, and His138), the two substrates (via a sulfide of gamma-glutamyl cysteine and an imidazole nitrogen of N-alpha-trimethyl histidine), and a water molecule. Second-shell residue, Tyr377 forms a hydrogen bond with the water molecule. In addition, two positively charged residues, Arg90 and Arg87, form hydrogen bonds with the substrate gamma-glutamyl cysteine. Several additional water molecules form a hydrogen bonding network interacting with the two substrates; Mycolicibacterium thermoresistibile [Wei 2017]
- the two substrates and three histidine residues serve as ligands in an octahedral iron binding active site, enzyme structure analysis, detailed overview; Mycolicibacterium thermoresistibile [Goncharenko 2015]
- evolution (EgtB contains a strongly conserved HX3HXE motif, implying that it is a member of the facial triad enzyme family with the Fe(II) site ligated by 2-His-1-Glu); Mycobacterium avium [Peck 2017]
- evolution (OvoA, EC 1.14.99.52, and EgtB are related in sequence, while they are biochemically distinct); Mycolicibacterium smegmatis [Hu 2014b]
- evolution (Some cyanobacteria recruited and adapted a sulfoxide synthase from a different biosynthetic pathway to make ergothioneine. Evolutionary malleability of the thiohistidine biosynthetic machinery. The sulfoxide synthase EgtB catalyzes the sulfurization of N-alpha-trimethylhistidine at the imidazole 2-position and subsequent oxidation to the S-sulfoxide. The homologous sulfoxide synthases OvoA, EC 1.14.99.52, catalyze the formation of 5-histidylcysteine sulfoxide. The stereochemistry of this sulfoxide is unknown, and cyanobacterial OvoA homologues (Egt-B(ovo)) have evolved to catalyze an EgtB-type reaction by convergent evolution. Prokaryotic EgtBs are usually monofunctional, fungal EgtBs are fused to EgtD); Mycolicibacterium thermoresistibile [Liao 2017]
- evolution (enzyme EgtB belongs to the mononuclear nonheme iron dioxygenase family); Mycolicibacterium thermoresistibile [Wei 2017]
- evolution (enzyme EgtB represents a distinct enzyme class (sulfoxide synthases) with no relation to sulfur oxidizing or C-S bond-forming iron enzymes such as cysteine dioxygenase or isopenicillin synthase); Mycolicibacterium thermoresistibile [Goncharenko 2015]
- evolution (the two known sulfoxide synthases EgtB and OvoA distinguish themselves from each other by their substrate preferences and product C-S bond regioselectivity); Mycolicibacterium smegmatis [Hu 2014a]
- malfunction (a single point mutation Y377F converts this enzyme into a gamma-glutamyl cysteine dioxygenase with an efficiency that rivals naturally evolved thiol dioxygenases); Mycolicibacterium thermoresistibile [Goncharenko 2016]
- metabolism (EgtB is a nonheme iron enzyme catalyzing the C-S bond formation between gamma-glutamyl cysteine and N-alpha-trimethyl histidine in the ergothioneine biosynthesis); Mycolicibacterium thermoresistibile [Wei 2017]
- metabolism (biosynthesis of N-alpha-trimethyl-2-thiohistidine (ergothioneine) is a frequent trait in cyanobacteria. This sulfur compound may provide essential relief from oxidative stress related to oxygenic photosynthesis. The central steps in ergothioneine biosynthesis are catalyzed by a histidine methyltransferase and the iron-dependent sulfoxide synthase. Ergothioneine biosynthesis starts by trimethylation of the alpha-amino group of histidine. The resulting N-alpha-trimethylhistidine (TMH) is fused to either gamma-glutamylcysteine (in actinomycetes, EC 1.14.99.50) or cysteine (in fungi, EC 1.14.99.51). The sulfoxide product is converted into ergothoneine by removal of the glutamyl and cysteinyl moieties); Mycolicibacterium thermoresistibile [Liao 2017]
- metabolism (enzyme EgtB catalyzes O2-dependent C-S bond formation between gamma-glutamyl cysteine and N-alpha-trimethyl histidine as the central step in ergothioneine biosynthesis); Mycolicibacterium thermoresistibile [Goncharenko 2015]
- metabolism (the enzyme catalyzes a step in the ergothioneine biosynthetic pathway, overview); Mycolicibacterium smegmatis [Hu 2014a]
- metabolism (the enzyme catalyzes the key step in the biosynthesis of ergothioneine); Mycolicibacterium thermoresistibile [Faponle 2017]
- metabolism (the enzyme is involved in the ergothioneine biosynthesis catalyzing a direct four-electron oxidative process, coupling between hercynine and gamma-L-glutamyl-L-cysteine, overview); Mycolicibacterium smegmatis [Hu 2014a]
- metabolism (the enzyme is part of the biosynthesis pathway of ergothioneine); Mycolicibacterium smegmatis [Seebeck 2010, Pluskal 2014a, Pluskal 2014b]
- metabolism (the mononuclear non-heme iron enzyme EgtB catalyzes an oxidative C-S bond formation in the ergothioneine biosynthesis. One of the EgtB substrates is gamma-Glu-Cys, which is part of the glutathione biosynthesis, resulting in competition between ergothioneine and glutathione biosyntheses); Mycolicibacterium smegmatis [Hu 2014b]
- physiological function (EgtB from Mycobacterium thermoresistibile catalyzes O2-dependent sulfur-carbon bond formation between the side chains of Nalpha-trimethyl histidine and gamma-glutamyl cysteine as a central step in ergothioneine biosynthesis); Mycolicibacterium thermoresistibile [Goncharenko 2016]
- physiological function (EgtB of Candidatus Chloracidobacterium thermophilum has both EgtB- and Egt1-type of activities, i.e. reactions of EC 1.14.99.50 and EC 1.21.3.10); Chloracidobacterium thermophilum [Naowarojna 2019]
- physiological function (enzyme EgtB catalyzes O2-dependent C-S bond formation between gamma-glutamyl cysteine and N-alpha-trimethyl histidine as the central step in ergothioneine biosynthesis); Mycolicibacterium thermoresistibile [Goncharenko 2015]
- physiological function (sulfoxide synthase EgtB represents is a non-heme iron enzyme that catalyzes the formation of a C-S bond between N-alpha-trimethyl histidine and gamma-glutamyl cysteine, which is the key step in the biosynthesis of ergothioneine, an important amino acid related to aging); Mycolicibacterium thermoresistibile [Faponle 2017]

Variants:
- A420Y (position is involved in controlling the reaction selectiviy. Mutant leads to an increased amount of side-reaction (cysteine dioxygenase activity)); Chloracidobacterium thermophilum [Naowarojna 2019]
- D416N (site-directed mutagenesis, the mutation increases KM for gamma-glutamyl cysteine by 200fold but does not significantly change KM for N-alpha-trimethyl histidine or kcat compared to the wild-type enzyme); Mycolicibacterium thermoresistibile [Goncharenko 2015]
- D52L (mutation may disrupt the hydrogen bond between Asp52 and glutamyl group of substrate gamma-Glu-Cys, which in turn alters the substrate selectivity); Chloracidobacterium thermophilum [Naowarojna 2019]
- D52L/A420Y (mutation tunes EgtB activity toward Egt1-type, i.e. reaction of EC 1.21.3.10); Chloracidobacterium thermophilum [Naowarojna 2019]
- Y377F (site-directed mutagenesis, the mutation results in conversion of the non-heme iron-dependent sulfoxide synthase into a thiol dioxygenase, purified enzyme mutant EgtBY377F contains 0.64% equiv. of iron as inferred by a ferrozine-based colorimetric assay, and shows reduced activity compared to the wild-type enzyme); Mycolicibacterium thermoresistibile [Goncharenko 2016]
- Y377F (site-directed mutagenesis, the single point mutation in EgtB completely uncouples substrate consumption from sulfoxide synthase activity with the native substrates hercynine and gamma-glutamyl cysteine, with EgtB exclusively oxidizing gamma-glutamyl cysteine to the sulfinic acid. Tyr377 is hydrogen bonded to a water molecule that coordinates to the iron); Mycobacterium avium [Peck 2017]

Subunits:
- x * 31600, about, wild-type and mutant enzymes, mass spectrometry; Mycolicibacterium thermoresistibile [Goncharenko 2016]
- monomer (the enzyme consists of an N-terminal DinB domain (residues 1-150), a two-stranded beta-sheet region (residues 151-210), and a C-terminal C-type lectin domain); Mycolicibacterium thermoresistibile [Goncharenko 2015]

pH optimum:
- 6-8 (assay at, pH 8.0 results in higher catalytic efficiency); Mycolicibacterium thermoresistibile [Goncharenko 2016]
- 7.6 (assay at); Mycolicibacterium smegmatis [Seebeck 2010]

Temperature optimum:
- 25 °C (assay at); Mycolicibacterium thermoresistibile [Goncharenko 2015]

Crystal structure:
- analysis of crystal structure of EgtB, PDB ID 4X8D, in complex with iron(II) and N-alpha-trimethylhistidine; Mycolicibacterium thermoresistibile [Liao 2017]
- analysis of the X-ray crystal structure of EgtB from Mycobacterium thermoresistibile, solved in three different forms, namely, the apo form, in complex with iron and the N-alpha-trimethyl histidine substrate, and in complex with manganese and the two natural substrates gamma-glutamyl cysteine and alpha-trimethyl histidine at 1.98 A resolution, with the active site for the third one. X-ray structure of the active site of EgtB complex with gamma-glutamyl cysteine and N-alpha-trimethyl histidine, coordinates taken from PDB ID 4X8D. Mn is replaced by Fe in the active site; Mycolicibacterium thermoresistibile [Wei 2017]
- purified recombinant enzyme, as iron-bound holoenzyme, in complex with substrate gamma-glutamyl cysteine, N-alpha-dimethyl histidine and Mn2+ or with substrate N-alpha-trimethyl histidine and Fe2+, X-ray diffraction structure determination and analysis; Mycolicibacterium thermoresistibile [Goncharenko 2015]
- to 2.5 A resolution. Enzyme is a tetramer. The active site is located at the interface between the N- and C-terminal domains for each monomer where a mononuclear nonheme iron is coordinated by His62, His153, His157 and three water molecules in an octahedral arrangement; Chloracidobacterium thermophilum [Naowarojna 2019]

Cloning:
- contruction of an EgtB homologue sequence similarity network using a BLAST e value cutoff; Mycolicibacterium smegmatis [Hu 2014b]
- gene egtB, recombinant expression in Escherichia coli; Mycolicibacterium thermoresistibile [Goncharenko 2015]
- recombinant overexpression of Strep-tagged enzyme in Escherichia coli; Mycolicibacterium smegmatis [Hu 2014a]

Purification:
- recombinant enzyme from Escherichia coli; Mycolicibacterium thermoresistibile [Goncharenko 2015]
- recombinant Strep-tagged enzyme from Escherichia coli by affinity chromatography; Mycolicibacterium smegmatis [Hu 2014a]

Application:
- synthesis (the ergothioneine biosynthetic pathway (EgtA-EgtE catalysis) provides an opportunity for ergothioneine production through metabolic engineering); Mycolicibacterium smegmatis [Hu 2014b]

Names used:
- 5-histidylcysteine sulfoxide synthase; Mycobacterium avium [Peck 2017]
- Cabther_A1318; Chloracidobacterium thermophilum [Naowarojna 2019]
- EgtB; Mycolicibacterium smegmatis, Mycolicibacterium thermoresistibile, Mycobacterium avium, Chloracidobacterium thermophilum [Seebeck 2010, Goncharenko 2015, Hu 2014a, Faponle 2017, Hu 2014b, Goncharenko 2016, Liao 2017, Wei 2017, Peck 2017, Naowarojna 2019]
- EgtBthermo; Mycolicibacterium thermoresistibile [Goncharenko 2015]
- hercynine oxygenase (UniProt); Mycolicibacterium smegmatis [Hu 2014b]
- sulfoxide synthase; Mycolicibacterium thermoresistibile [Goncharenko 2015, Faponle 2017, Liao 2017]

References:
[Seebeck 2010] Seebeck, F.P. In vitro reconstitution of Mycobacterial ergothioneine biosynthesis (2010), J. Am. Chem. Soc., 132, 6632-6633.
[Pluskal 2014a] Pluskal, T.; Ueno, M.; Yanagida, M. Genetic and metabolomic dissection of the ergothioneine and selenoneine biosynthetic pathway in the fission yeast, S. pombe, and construction of an overproduction system (2014), PLoS One, 9, e97774.
[Goncharenko 2015] Goncharenko, K.V.; Vit, A.; Blankenfeldt, W.; Seebeck, F.P. Structure of the sulfoxide synthase EgtB from the ergothioneine biosynthetic pathway (2015), Angew. Chem. Int. Ed. Engl., 54, 2821-2824.
[Hu 2014a] Hu, W.; Song, H.; Sae Her, A.; Bak, D.W.; Naowarojna, N.; Elliott, S.J.; Qin, L.; Chen, X.; Liu, P. Bioinformatic and biochemical characterizations of C-S bond formation and cleavage enzymes in the fungus Neurospora crassa ergothioneine biosynthetic pathway (2014), Org. Lett., 16, 5382-5385.
[Faponle 2017] Faponle, A.S.; Seebeck, F.P.; de Visser, S.P. Sulfoxide synthase versus cysteine dioxygenase reactivity in a nonheme iron enzyme (2017), J. Am. Chem. Soc., 139, 9259-9270 .
[Hu 2014b] Hu, W.; Song, H.; Sae Her, A.; Bak, D.W.; Naowarojna, N.; Elliott, S.J.; Qin, L.; Chen, X.; Liu, P. Bioinformatic and biochemical characterizations of C-S bond formation and cleavage enzymes in the fungus Neurospora crassa ergothioneine biosynthetic pathway (2014), Org. Lett., 16, 5382-5385 .
[Pluskal 2014b] Pluskal, T.; Ueno, M.; Yanagida, M. Genetic and metabolomic dissection of the ergothioneine and selenoneine biosynthetic pathway in the fission yeast, S. pombe, and construction of an overproduction system (2014), PLoS ONE, 9, e97774 .
[Goncharenko 2016] Goncharenko, K.V.; Seebeck, F.P. Conversion of a non-heme iron-dependent sulfoxide synthase into a thiol dioxygenase by a single point mutation (2016), Chem. Commun. (Camb.), 52, 1945-1948 .
[Liao 2017] Liao, C.; Seebeck, F.P. Convergent evolution of ergothioneine biosynthesis in cyanobacteria (2017), ChemBioChem, 18, 2115-2118 .
[Wei 2017] Wei, W.; Siegbahn, P.; Liao, R. Theoretical study of the mechanism of the nonheme iron enzyme EgtB (2017), Inorg. Chem., 56, 3589-3599 .
[Peck 2017] Peck, S.C.; van der Donk, W.A. Go it alone four-electron oxidations by mononuclear non-heme iron enzymes (2017), J. Biol. Inorg. Chem., 22, 381-394 .
[Naowarojna 2019] Naowarojna, N.; Irani, S.; Hu, W.; Cheng, R.; Zhang, L.; Li, X.; Chen, J.; Zhang, Y.J.; Liu, P. Crystal structure of the ergothioneine sulfoxide synthase from Candidatus Chloracidobacterium thermophilum and structure-guided engineering to modulate its substrate selectivity (2019), ACS Catal., 9, 6955-6961 .